Molecular mechanism of ALDOA regulation of AMPK/YAP pathway
ALDOA contributes to colorectal tumorigenesis and metastasis by targeting YAP. Liang Sun, et al. Cell Death Discov. 2024;10(NA). PMC11700148, F10

High ALDOA expression leads to AMPK inhibition and YAP unphosphorylation. Unphophorylated YAP translocates into the nucleus and functions as a transcriptional co-activator by binding to the TEAD family of transcription factors. The YAP-TEAD complex triggers its target genes (CTGF and AREG) expression that promote cell proliferation and migration. Under low expression of ALDOA, cellular ATP formation is decreased due to low glycolysis. A decreased ratio of ATP/ADP leads to phosphorylation of AMPK. Knockdown of ALDOA can also trigger the formation of v-ATPase-Ragulator-AXIN/LKB1 complex, which activates AMPK in an AMP/ADP-independent manner. Activated AMPK then phosphorylates YAP, promoting its binding to 14-3-3, thus resulting in its cytoplasmic localization and functional inactivation. Moreover, phosphorylated YAP is also targeted for ubiquitylation and degradation

Possible Homo sapiens genes, matched automatically to the figure's text: ALDOA, YAP1, TEAD1, TEAD2, TEAD3, TEAD4, PRKAA1, PRKAA2, PRKAB1, PRKAB2, PRKAG1, PRKAG2, PRKAG3, CCN2, AREG, YWHAQ, ATP8A2, WDTC1, STK11, AXIN1, AXIN2, LATS1, LATS2
